Zimeldine
Homo sapiens, Comparative Toxicogenomics Database, MeSH D015031

Zimeldine results in increased expression of mRNA:
- ASAH1, ASNS, DEPP1, FNDC4, HPN, INHBE, NUPR1, SERPINA3, WIPI1 (PMID 15342952)
- FABP1, GDPD3, LSS, NR0B2 (PMID 17175557)

Zimeldine results in decreased activity of protein:
- ABCB4 (PMID 28437613)
- KCNH2 (PMID 24052561)

Zimeldine results in decreased expression of mRNA:
- AP1S1 (PMID 17175557)
- TAGLN (PMID 15342952)

Effects on cell and tissue processes:
- Zimeldine affects regulation of cardiac muscle cell contraction, in Pluripotent Stem Cells, Myocytes, Cardiac (PMID 25237062)
